Equation: 2 oxidized [2Fe-2S]-[ferredoxin] + 2 L-glutamate = L-glutamine + 2 reduced [2Fe-2S]-[ferredoxin] + 2-oxoglutarate + 2 H(+)
Left side:
- 2 x oxidized [2Fe-2S]-[ferredoxin]: GENERIC:10000; reactive part [2Fe-2S](2+) (CHEBI:33737)
- 2 x L-glutamate [L-glutamate(1−)]: CHEBI:29985; formula C5H8NO4, charge -1; SMILES [NH3+][C@@H](CCC(=O)[O-])C(=O)[O-]
Right side:
- L-glutamine [L-glutamine zwitterion]: CHEBI:58359; formula C5H10N2O3, charge 0; SMILES NC(=O)CC[C@H]([NH3+])C(=O)[O-]
- 2-oxoglutarate [2-oxoglutarate(2−)]: CHEBI:16810; formula C5H4O5, charge -2; SMILES O=C([O-])CCC(=O)C(=O)[O-]
- 2 x reduced [2Fe-2S]-[ferredoxin]: GENERIC:10001; reactive part [2Fe-2S](1+) (CHEBI:33738)
- 2 x H(+) [hydron]: CHEBI:15378; formula H, charge 1; SMILES [H+]
Reaction SMILES (left to right): S1[Fe+]S[Fe+]1.S1[Fe+]S[Fe+]1.[NH3+][C@@H](CCC(=O)[O-])C(=O)[O-].[NH3+][C@@H](CCC(=O)[O-])C(=O)[O-]>>NC(=O)CC[C@H]([NH3+])C(=O)[O-].S1[Fe]S[Fe+]1.S1[Fe]S[Fe+]1.O=C([O-])CCC(=O)C(=O)[O-].[H+].[H+]
Status: approved, chemically balanced.

Enzymes curated in Swiss-Prot (12 proteins, 10 organisms):
- Arabidopsis thaliana (Mouse-ear cress): GLU2 (Q9T0P4); GLU1 (Q9ZNZ7; physiological direction right-to-left; experimental; PMID:19223513)
- Spinacia oleracea (Spinach): FdGOGAT (Q43155; physiological direction right-to-left; experimental; PMID:9507092)
- Antithamnion sp. (Red alga): gltB (Q06434)
- Cyanidium caldarium (Red alga): gltB (O19906)
- Hordeum vulgare (Barley): (Q08258)
- Oryza sativa subsp. japonica (Rice): GLU (Q69RJ0)
- Porphyra purpurea (Red seaweed) (Ulva purpurea): gltB (P51375)
- Pyropia yezoensis (Susabi-nori) (Porphyra yezoensis): gltB (Q1XDB2)
- Synechocystis sp. (strain ATCC 27184 / PCC 6803 / Kazusa): gltB (P55037); gltS (P55038)
- Zea mays (Maize): GLSF (P23225)

Literature: PMID:4423889, PMID:12069605, PMID:11967268

Enzyme classification: EC 1.4.7.1, glutamate synthase (ferredoxin)
Gene Ontology function: GO:0016041 glutamate synthase (ferredoxin) activity
Cross-references: MetaCyc GLUTAMATE-SYNTHASE-FERREDOXIN-RXN; KEGG R00021
Comment: Multi-step reaction: RHEA:15889 and RHEA:32191
Rhea entry RHEA:12128.
